Class: protein

Members:
bromodomain adjacent to zinc finger domain 1A: BAZ1A (bromodomain adjacent to zinc finger domain 1A)
bromodomain adjacent to zinc finger domain 1B: BAZ1B (bromodomain adjacent to zinc finger domain 1B)
bromodomain adjacent to zinc finger domain 2A: BAZ2A (bromodomain adjacent to zinc finger domain 2A)
bromodomain adjacent to zinc finger domain 2B: BAZ2B (bromodomain adjacent to zinc finger domain 2B)
bromodomain PHD finger transcription factor: BPTF (bromodomain PHD finger transcription factor)
bromodomain testis associated: BRDT (bromodomain testis associated)
bromodomain and PHD finger containing 1: BRPF1 (bromodomain and PHD finger containing 1)
bromodomain and PHD finger containing 3: BRPF3 (bromodomain and PHD finger containing 3)
bromodomain and WD repeat domain containing 1: BRWD1 (bromodomain and WD repeat domain containing 1)
bromodomain and WD repeat domain containing 3: BRWD3 (bromodomain and WD repeat domain containing 3)
CECR2 histone acetyl-lysine reader: CECR2 (CECR2 histone acetyl-lysine reader)
CREB binding lysine acetyltransferase: CREBBP (CREB binding lysine acetyltransferase)
EP300 lysine acetyltransferase: EP300 (EP300 lysine acetyltransferase)
PHIP subunit of CUL4-Ring ligase complex: PHIP (PHIP subunit of CUL4-Ring ligase complex)
polybromo 1: PBRM1 (polybromo 1)
SWI/SNF related BAF chromatin remodeling complex subunit ATPase 2: SMARCA2 (SWI/SNF related BAF chromatin remodeling complex subunit ATPase 2)
SWI/SNF related BAF chromatin remodeling complex subunit ATPase 4: SMARCA4 (SWI/SNF related BAF chromatin remodeling complex subunit ATPase 4)
SP100 nuclear antigen: SP100 (SP100 nuclear body protein)
SP110 nuclear body protein: SP110 (SP110 nuclear body protein)
SP140 nuclear body protein: SP140 (SP140 nuclear body protein)
SP140 nuclear body protein like: SP140L (SP140 like nuclear body protein)
zinc finger MYND-type containing 8: ZMYND8 (zinc finger MYND-type containing 8)
zinc finger MYND-type containing 11: ZMYND11 (zinc finger MYND-type containing 11)
tripartite motif containing 66: TRIM66 (tripartite motif containing 66)

Target family: Non-enzymatic BRD containing proteins